Text mining of the figure suggests these Homo sapiens genes: IPO4, IPO7, TNPO1, IPO5, NASP, HIRA
Text mining of the figure suggests these Mus musculus genes: H3, Ipo4, Ipo7, hb, Tnpo1, Ipo5, Nasp, Hira

Caption: Schematic of the H3 and H4 histone chaperone pathway and nuclear import of histones. After protein synthesis in the cytoplasm, H3, and H4 are folded and dimerized by heat–shock proteins HSC70 and HSP90. NASP stabilizes the H3–H4 heterodimer, transfers it to ASF1 and the acetyltransferase complex HAT1‐RBAP46 to promote histone acetylation. Importin‐4 (Imp4) then binds to form the ASF1–H3–H4–Imp4 nuclear import complex. Other potential secondary nuclear import receptors are TNPO1 and Importin‐5 (Imp5). Once in the nucleus, the binding of Importin‐4 to RanGTP likely triggers release of ASF1–H3–H4. ASF1 will then hand off H3–H4 to CAF‐1 or HIRA for deposition into assembling nucleosomes. Less is known about the chaperone pathway of histones H2A, H2B, and H1. In yeast cells, Nap1 is the major histone–chaperone that interacts with H2A–H2B in the cytoplasm and nucleus. Nap1 forms a stable complex with Kap114–H2A–H2B. RanGTP binds Nap1–Kap114–H2A–H2B and reorients the bound H2A–H2B, facilitating its transfer from the importin to Nap1 and then to the assembling nucleosome or a nuclear chaperone. Histone H1 binds the Impβ–Imp7 heterodimer in the cytoplasm. In the nucleus, RanGTP binding to Impβ, perhaps with the help of histone–chaperone NASP, releases H1
Paper: Histone Nuclear Import and Beyond: Multifunctional Roles of Importins. Natalia Bernardes, et al. Bioessays. 2026 Feb 24;48(2). PMC12933015, F2
Pathway figure: The H3 and H4 histone chaperone pathway and nuclear import of histones
